Source: MiMeDB, the Microbial Metabolites Database

## Reactions (main precursor => main product)
Coenzyme A => Acetyl-CoA; enzyme: 3-ketoacyl-CoA thiolase FadA; found in 1 microbe, among them Escherichia coli; source PathBank
3-hydroxy-2,4-pentanedione 5-phosphate => Dihydroxyacetone phosphate; enzyme: 3-hydroxy-5-phosphonooxypentane-2,4-dione thiolase; found in 1 microbe, among them Escherichia coli; source PathBank
3-Oxododecanoyl-CoA => decanoyl-CoA; enzyme: 3-ketoacyl-CoA thiolase FadA; found in 1 microbe, among them Escherichia coli; source PathBank
3-Oxo-5,6-dehydrosuberyl-CoA => 2,3-didehydroadipoyl-CoA; enzyme: 3-oxoadipyl-CoA/3-oxo-5,6-dehydrosuberyl-CoA thiolase; found in 1 microbe, among them Escherichia coli; source PathBank
3-Oxoadipyl-CoA => Succinyl-CoA; enzyme: 3-oxoadipyl-CoA/3-oxo-5,6-dehydrosuberyl-CoA thiolase; found in 1 microbe, among them Escherichia coli; source PathBank
(S)-3-hydroxypalmitoyl-CoA => (2E)-Hexadecenoyl-CoA; enzyme: 3-ketoacyl-CoA thiolase, peroxisomal; found in 1 microbe; source PathBank
(S)-3-hydroxypalmitoyl-CoA => 3-Oxohexadecanoyl-CoA; enzyme: 3-ketoacyl-CoA thiolase, peroxisomal; found in 1 microbe; source PathBank
Tetradecanoyl-CoA => 3-Oxohexadecanoyl-CoA; enzyme: 3-ketoacyl-CoA thiolase, peroxisomal; found in 1 microbe; source PathBank
(S)-3-Hydroxytetradecanoyl-CoA => (2E)-Tetradecenoyl-CoA; enzyme: 3-ketoacyl-CoA thiolase, peroxisomal; found in 1 microbe; source PathBank
(S)-3-Hydroxytetradecanoyl-CoA => 3-Oxotetradecanoyl-CoA; enzyme: 3-ketoacyl-CoA thiolase, peroxisomal; found in 1 microbe; source PathBank
Lauroyl-CoA => 3-Oxotetradecanoyl-CoA; enzyme: 3-ketoacyl-CoA thiolase, peroxisomal; found in 1 microbe; source PathBank
(S)-3-hydroxylauroyl-CoA => 3-Oxododecanoyl-CoA; enzyme: 3-ketoacyl-CoA thiolase, peroxisomal; found in 1 microbe; source PathBank
decanoyl-CoA => 3-Oxododecanoyl-CoA; enzyme: 3-ketoacyl-CoA thiolase, peroxisomal; found in 1 microbe; source PathBank
(S)-3-hydroxydecanoyl-CoA => (2E)-Decenoyl-CoA; enzyme: 3-ketoacyl-CoA thiolase, peroxisomal; found in 1 microbe; source PathBank
(S)-3-hydroxydecanoyl-CoA => 3-Oxodecanoyl-CoA; enzyme: 3-ketoacyl-CoA thiolase, peroxisomal; found in 1 microbe; source PathBank
Octanoyl-CoA => 3-Oxodecanoyl-CoA; enzyme: 3-ketoacyl-CoA thiolase, peroxisomal; found in 1 microbe; source PathBank
(S)-Hydroxyoctanoyl-CoA => (2E)-Octenoyl-CoA; enzyme: 3-ketoacyl-CoA thiolase, peroxisomal; found in 1 microbe; source PathBank
(S)-Hydroxyoctanoyl-CoA => 3-Oxooctanoyl-CoA; enzyme: 3-ketoacyl-CoA thiolase, peroxisomal; found in 1 microbe; source PathBank
Hexanoyl-CoA => 3-Oxooctanoyl-CoA; enzyme: 3-ketoacyl-CoA thiolase, peroxisomal; found in 1 microbe; source PathBank
(S)-Hydroxyhexanoyl-CoA => 3-Oxohexanoyl-CoA; enzyme: 3-ketoacyl-CoA thiolase, peroxisomal; found in 1 microbe; source PathBank
Butyryl-CoA => 3-Oxohexanoyl-CoA; enzyme: 3-ketoacyl-CoA thiolase, peroxisomal; found in 1 microbe; source PathBank
Acetyl-CoA => Acetoacetyl-CoA; enzyme: 3-ketoacyl-CoA thiolase, peroxisomal; found in 1 microbe; source PathBank
3-Hydroxybutyryl-CoA => Acetoacetyl-CoA; enzyme: 3-ketoacyl-CoA thiolase, peroxisomal; found in 1 microbe; source PathBank
(S)-3-hydroxylauroyl-CoA => (2E)-Dodecenoyl-CoA; enzyme: 3-ketoacyl-CoA thiolase, peroxisomal; found in 1 microbe; source PathBank
Acetoacetyl-CoA => Acetyl-CoA; enzyme: 3-ketoacyl-CoA thiolase FadA; found in 1 microbe, among them Escherichia coli; source PathBank
3-Oxodecanoyl-CoA => Octanoyl-CoA; enzyme: 3-ketoacyl-CoA thiolase FadA; found in 1 microbe, among them Escherichia coli; source PathBank
3-Oxooctanoyl-CoA => Hexanoyl-CoA; enzyme: 3-ketoacyl-CoA thiolase FadA; found in 1 microbe, among them Escherichia coli; source PathBank
3-Oxohexanoyl-CoA => Butyryl-CoA; enzyme: 3-ketoacyl-CoA thiolase FadA; found in 1 microbe, among them Escherichia coli; source PathBank
3-Oxotetradecanoyl-CoA => Lauroyl-CoA; enzyme: 3-ketoacyl-CoA thiolase FadA; found in 1 microbe, among them Escherichia coli; source PathBank
3-Oxohexadecanoyl-CoA => Tetradecanoyl-CoA; enzyme: 3-ketoacyl-CoA thiolase FadA; found in 1 microbe, among them Escherichia coli; source PathBank
3-Oxooctadecanoyl-CoA => palmitoyl-CoA; enzyme: 3-ketoacyl-CoA thiolase FadA; found in 1 microbe, among them Escherichia coli; source PathBank
Acetyl-CoA => CoA; enzyme: 3-ketoacyl-CoA thiolase; found in 199 microbes, among them Aeromonas hydrophila, Shewanella sp. ANA-3, Escherichia coli, Yersinia enterocolitica, Shewanella sp. W3-18-1, Shewanella amazonensis, Marinobacter nauticus, Shewanella baltica, Acinetobacter baumannii, Shewanella loihica, Aeromonas salmonicida, Yersinia pestis, Stutzerimonas stutzeri, Enterobacter sp. 638, mendocina, Shewanella putrefaciens, Vibrio cholerae, Pseudomonas putida, Psychrobacter sp. PRwf-1, Klebsiella pneumoniae, Pseudomonas aeruginosa, Marinomonas sp. MWYL1, pseudotuberculosis, Cronobacter sakazakii, Citrobacter koseri, Shewanella sediminis, Serratia proteamaculans, Shewanella pealeana, Salmonella enterica, Shewanella halifaxensis, Shewanella woodyi, Shigella boydii, tasmaniensis, Alteromonas mediterranea, Vibrio fischeri, Aliivibrio salmonicida, Escherichia fergusonii, Shewanella piezotolerans, Pectobacterium carotovorum, Mycobacterium tuberculosis, Bacillus subtilis, Pseudomonas fragi, Shewanella frigidimarina, Shewanella sp. MR-4, Shewanella sp. MR-7, Ralstonia eutropha, Shigella flexneri, Alcanivorax borkumensis, Shewanella denitrificans, Pseudoalteromonas atlantica, Pseudomonas entomophila, Psychrobacter cryohalolentis, Chromohalobacter salexigens, Saccharophagus degradans, Hahella chejuensis, Shigella dysenteriae, Pseudoalteromonas haloplanktis, Pseudomonas fluorescens, Shigella sonnei, psychrerythraea, Pseudomonas syringae, Psychrobacter arcticus, Idiomarina loihiensis, Pectobacterium atrosepticum, Acinetobacter sp. ADP1; source RHEA
CoA => Acetyl-CoA; enzyme: Steroid 3-ketoacyl-CoA thiolase FadA6; found in 2 microbes, among them Mycobacterium tuberculosis, Escherichia coli; source RHEA

Reaction type: Carbon–carbon-bond formation